Reaction: GDP-L-gulose <=> GDP-L-galactose
KEGG reaction R07673

[Equation]
GDP-L-gulose <=> GDP-L-galactose

[Compounds]
- GDP-L-galactose (C02280, C16H25N5O16P2)
- GDP-L-gulose (C15925, C16H25N5O16P2)

[Substrate-product pairs]
- GDP-L-galactose / GDP-L-gulose (RC00289)

[Pathways]
- Ascorbate and aldarate metabolism (map00053)
- Metabolic pathways (map01100)

[Enzymes]
- (EC 5.1.3.-)

[Orthologs]
- GDP-D-mannose 3', 5'-epimerase (GME, K10046): Arabidopsis GME

[Cross-references]
- RHEA: 63807
